Insulin/IGF-1 signaling pathways
Mechanistic target of rapamycin (mTOR): a point of convergence in the action of insulin/IGF-1 and G protein-coupled receptor agonists in pancreatic cancer cells. Enrique Rozengurt. Front Physiol. 2014;5:357. PMC4171984, F1

Insulin/IGF-1 signaling pathways. The receptors for the peptides of the insulin family peptides consist of ligand-binding α chain and tyrosine kinase-containing β chain (cartoons in the box). Insulin binds to the insulin receptors (InsR) with high affinity while it binds to IGF-1R at higher concentrations. Insulin also binds to hybrid receptors (IGF-1R/InsR). IGF-1 binds to the IGF-1R and to hybrid receptors with high affinity. IGF-2 binds to the InsR-A, IGF-1R, and IGF-1R/InsR-A hybrid receptor. For the sake clarity, negative feedback loops mediated by downstream components of the pathway (e.g., mTORC1, S6K) that restrain the activity of upstream components (e.g., IGF-1R, IRS) have not been included. The signaling network depicted in this figure is discussed in the text. Note that the IGF-1R and hybrid IGF-1R/InsRs couple more efficiently to Shc/Grb2/SOS providing an explanation for the increased ability of IGF-1 to induce ERK activation as compared with insulin. Green lines indicate stimulatory interactions while red lines indicate inhibitory interactions.

Candidate Homo sapiens genes, from OCR of the figure and alias matching: IGF2, IGF1, IRS1, IRS2, GRB2, TSC2, PTEN, TSC1, PDK1, RICTOR, MTOR, GRB10, BAD, INS
